Sepsis and septic shock
Sepsis and septic shock. Richard S. Hotchkiss, et al. Nat Rev Dis Primers. ;2:16045-16045. PMC5538252, Figure 4

a | The resting vascular endothelium in its natural anticoagulant state. b | Sepsis produces profound changes that convert the endothelium to a procoagulant state. This disrupted endothelium expedites the loss of fluid through disengaged tight junctions and expedites the recruitment, attachment and extravasation of inflammatory cells through the endothelium. Activation of the coagulation cascade potentiates inflammation and completes a vicious cycle in which inflammation induces and exacerbates coagualopathies and endothelial injury. ESL1, E-selectin ligand 1; ICAM1, intercellular adhesion molecule 1; LFA1, lymphocyte function-associated antigen 1; MPO, myeloperoxidase; NO, nitric oxide; PAF, platelet- activating factor; PAI-1, plasminogen activator inhibitor 1; PGI2, prostaglandin I2; PMN, polymorphonuclear leukocyte; PSGL1, P-selectin ligand 1; ROS, reactive oxygen species; TFPI, tissue factor pathway inhibitor; TM, thrombomodulin; t-PA, tissue plasminogen activator; TXA2, thromboxane A2; VE, vascular endothelial.

Possible Homo sapiens genes, matched automatically to the figure's text: CDH5, MPO, ICAM1
